MNXR157704: Galactolipid galactosyltransferase(18:1(9Z)/16:1(9Z))

Reaction: 1,2-Diacyl-sn-glycerol(20:5(5Z,8Z,11Z,14Z,17Z)/16:3(6Z,9Z,12Z)) (MNXM1091566) + Digalactosyldiacylglycerol (1-(9Z)-octadecenoyl,2-(9Z)-hexadecenoyl, 18:1(9Z)/16:1(9Z)) (MNXM146384) = 1,2-Diacyl-3-O-galactosyl-sn-glycerol(20:5(5Z,8Z,11Z,14Z,17Z)/16:3(6Z,9Z,12Z)) (MNXM1093380) + Monogalactosyldiacylglycerol (1-(9Z)-octadecenoyl,2-(9Z)-hexadecenoyl, 18:1(9Z)/16:1(9Z)) (MNXM147159)
Not balanced or not checked.
Compounds:
- 1,2-Diacyl-sn-glycerol(20:5(5Z,8Z,11Z,14Z,17Z)/16:3(6Z,9Z,12Z)) (MNXM1091566; biggM:12dgr205n3163n4)
- Digalactosyldiacylglycerol (1-(9Z)-octadecenoyl,2-(9Z)-hexadecenoyl, 18:1(9Z)/16:1(9Z)) (MNXM146384; biggM:dgdg1819Z1619Z)
- 1,2-Diacyl-3-O-galactosyl-sn-glycerol(20:5(5Z,8Z,11Z,14Z,17Z)/16:3(6Z,9Z,12Z)) (MNXM1093380; biggM:mgdg205n3163n4)
- Monogalactosyldiacylglycerol (1-(9Z)-octadecenoyl,2-(9Z)-hexadecenoyl, 18:1(9Z)/16:1(9Z)) (MNXM147159; biggM:mgdg1819Z1619Z)

The same reaction in each source database:
- BiGG GGGT_OLE_HDE_16_h (Galactolipid galactosyltransferase(18:1(9Z)/16:1(9Z))): Digalactosyldiacylglycerol (1-(9Z)-octadecenoyl,2-(9Z)-hexadecenoyl, 18:1(9Z)/16:1(9Z)) + 1,2-Diacyl-sn-glycerol(20:5(5Z,8Z,11Z,14Z,17Z)/16:3(6Z,9Z,12Z)) = Monogalactosyldiacylglycerol (1-(9Z)-octadecenoyl,2-(9Z)-hexadecenoyl, 18:1(9Z)/16:1(9Z)) + 1,2-Diacyl-3-O-galactosyl-sn-glycerol(20:5(5Z,8Z,11Z,14Z,17Z)/16:3(6Z,9Z,12Z))
